MNXR94861: 3CMP transport via diffusion (extracellular to periplasm)

Reaction: 3'-CMP [side 1] = 3'-CMP [side 2]
Mass and charge balanced. Transport between compartments.
Compounds:
- 3'-CMP (MNXM2182; chebi:60875), C9H12N3O8P, charge -2, SMILES NC1=NC(=O)N([C@@H]2O[C@H](CO)[C@@H](OP(=O)([O-])[O-])[C@H]2O)C=C1

The same reaction in each source database:
- BiGG 3CMPtex (3CMP transport via diffusion (extracellular to periplasm)): 3  CMP C9H12N3O8P [periplasm] = 3  CMP C9H12N3O8P [extracellular]
- BiGG EX_3cmp_e (3'-cmp exchange): 3  CMP C9H12N3O8P [model boundary] = 3  CMP C9H12N3O8P [extracellular]
- ModelSEED rxn07974 (3CMP transport via diffusion (extracellular to periplasm); 3CMP transport via diffusion; 3CMPtex): 3'-CMP [inside] = 3'-CMP [outside]
